D-alanine:oxygen oxidoreductase (deaminating)
KEGG reaction R05861

[Equation]
D-Alanine + H2O + Oxygen <=> Pyruvate + Ammonia + Hydrogen peroxide

[Compounds]
H2O (C00001, H2O)
Oxygen (C00007, O2)
Ammonia (C00014, NH3)
Pyruvate (C00022, C3H4O3)
Hydrogen peroxide (C00027, H2O2)
D-Alanine (C00133, C3H7NO2)

[Substrate-product pairs]
Pyruvate / D-Alanine (RC00008)
Oxygen / Hydrogen peroxide (RC02755)

[Enzymes]
glycine oxidase (EC 1.4.3.19)
D-amino-acid oxidase (EC 1.4.3.3)

[Cross-references]
RHEA: 22691
